Reaction: Chlorophyll b (MNXM1108242) + diphosphate (MNXM11) = chlorophyllide b (MNXM1108545) + phytyl diphosphate (MNXM741281)
Mass and charge balanced.

The same reaction in each source database:
- KEGG: Chlorophyllide b + Phytyl diphosphate <=> Chlorophyll b + Diphosphate
- ModelSEED: H+ + Phytyl diphosphate + Chlorophyllide b = PPi + Chlorophyll b

Names: chlorophyllide-b:phytyl-diphosphate phytyltransferase; R09067; RXN-7674.d; chlorophyll synthase
EC numbers: 2.5.1.-; 2.5.1.62 (chlorophyll synthase)
Source identifiers: KEGG R09067, ModelSEED rxn15937, ModelSEED rxn28350
MetaNetX MNXR153196
